Reaction: phosphoenolpyruvate:D-arabinose-5-phosphate C-(1-carboxyvinyl)transferase (phosphate-hydrolysing, 2-carboxy-2-oxoethyl-forming)
KEGG reaction R03254
Also called: 2-dehydro-3-deoxy-D-octonate-8-phosphate D-arabinose-5-phosphate-lyase (pyruvate-phosphorylating)

## Equation
3-Deoxy-D-manno-octulosonate 8-phosphate + Orthophosphate <=> Phosphoenolpyruvate + D-Arabinose 5-phosphate + H2O

## Compounds
* H2O (C00001, H2O)
* Orthophosphate (C00009, H3PO4)
* Phosphoenolpyruvate (C00074, C3H5O6P)
* D-Arabinose 5-phosphate (C01112, C5H11O8P)
* 3-Deoxy-D-manno-octulosonate 8-phosphate (C04478, C8H15O11P)

## Substrate-product pairs
* D-Arabinose 5-phosphate / 3-Deoxy-D-manno-octulosonate 8-phosphate (RC00435)

## Pathways
* Biosynthesis of various nucleotide sugars (map00541)
* Metabolic pathways (map01100)
* Biosynthesis of nucleotide sugars (map01250)

## Modules
* CMP-3-deoxy-D-manno-octulosonate biosynthesis, ribulose-5P => CMP-KDO (M00063)

## Enzymes
* 4.1.2.17 L-fuculose-phosphate aldolase (EC 2.5.1.55)

## Orthologs
* 2-dehydro-3-deoxyphosphooctonate aldolase (KDO 8-P synthase) (kdsA, K01627): Arabidopsis ATKDSA2, AtkdsA1; E. coli kdsA

## Comment
* KdsA

## Cross-references
* RHEA: 14056
